Yellow fever vaccine Drug Metabolism (SMP0128645)

Organism: Homo sapiens
Category: Metabolite Pathway / Metabolic

Compounds and other labels in the diagram
Amino acids; Protein